MNXR168929: reaction in the MetaNetX namespace

Reaction: (2R)-2-methyltetradecanoyl-CoA (MNXM149359) = (2S)-2-methyltetradecanoyl-CoA (MNXM149385)
Mass and charge balanced.
Compounds:
- (2R)-2-methyltetradecanoyl-CoA (MNXM149359; chebi:86520), C36H60N7O17P3S, charge -4, SMILES CCCCCCCCCCCC[C@@H](C)C(=O)SCCNC(=O)CCNC(=O)[C@H](O)C(C)(C)COP(=O)([O-])OP(=O)([O-])OC[C@H]1O[C@@H](N2C=NC3=C2N=CN=C3N)[C@H](O)[C@@H]1OP(=O)([O-])[O-]
- (2S)-2-methyltetradecanoyl-CoA (MNXM149385; chebi:86521), C36H60N7O17P3S, charge -4, SMILES CCCCCCCCCCCC[C@H](C)C(=O)SCCNC(=O)CCNC(=O)[C@H](O)C(C)(C)COP(=O)([O-])OP(=O)([O-])OC[C@H]1O[C@@H](N2C=NC3=C2N=CN=C3N)[C@H](O)[C@@H]1OP(=O)([O-])[O-]

The same reaction in each source database:
- Rhea 46724: (2S)-2-methyltetradecanoyl-CoA = (2R)-2-methyltetradecanoyl-CoA
